L-valine biosynthesis in Caldanaerobacter subterraneus subsp. tengcongensis (strain DSM 15242 / JCM 11007 / NBRC 100824 / MB4) (Thermoanaerobacter tengcongensis)

Class: Amino-acid biosynthesis

Sub-pathway: L-valine from pyruvate
Step 2 of 4: Ketol-acid reductoisomerase (NADP(+)), gene ilvC (TTE0015), UniProt Q8RDK4, EC 1.1.1.86
  (2R)-2,3-dihydroxy-3-methylbutanoate + NADP(+) = (2S)-2-acetolactate + NADPH + H(+) [RHEA:22068]
  (2R,3R)-2,3-dihydroxy-3-methylpentanoate + NADP(+) = (S)-2-ethyl-2-hydroxy-3-oxobutanoate + NADPH + H(+) [RHEA:13493]
  Cofactors: Mg(2+)
  Function: Involved in the biosynthesis of branched-chain amino acids (BCAA). Catalyzes an alkyl-migration followed by a ketol-acid reduction of (S)-2-acetolactate (S2AL) to yield (R)-2,3-dihydroxy-isovalerate. In the isomerase reaction, S2AL is rearranged via a Mg-dependent methyl migration to produce 3-hydroxy-3-methyl-2-ketobutyrate (HMKB). In the reductase reaction, this 2-ketoacid undergoes a metal-dependent reduction by NADPH to yield (R)-2,3-dihydroxy-isovalerate.
  Evidence for the pathway: by sequence model
Step 3 of 4: Dihydroxy-acid dehydratase, gene ilvD (TTE0020), UniProt Q8RDJ9, EC 4.2.1.9
  (2R)-2,3-dihydroxy-3-methylbutanoate => 3-methyl-2-oxobutanoate + H2O [RHEA:24809]
  (2R,3R)-2,3-dihydroxy-3-methylpentanoate => (S)-3-methyl-2-oxopentanoate + H2O [RHEA:27694]
  Cofactors: [2Fe-2S] cluster, Mg(2+)
  Function: Functions in the biosynthesis of branched-chain amino acids. Catalyzes the dehydration of (2R,3R)-2,3-dihydroxy-3-methylpentanoate (2,3-dihydroxy-3-methylvalerate) into 2-oxo-3-methylpentanoate (2-oxo-3-methylvalerate) and of (2R)-2,3-dihydroxy-3-methylbutanoate (2,3-dihydroxyisovalerate) into 2-oxo-3-methylbutanoate (2-oxoisovalerate), the penultimate precursor to L-isoleucine and L-valine, respectively.
  Evidence for the pathway: by sequence model
